(S)-4-Hydroxymandelate (cpd02043) in ModelSEED biochemistry

formula C8H7O4, charge -1, mass 167.0; SMILES O=C([O-])[C@@H](O)c1ccc(O)cc1; InChIKey YHXHKYRQLYQUIH-ZETCQYMHSA-M

Synonyms: (2S)-hydroxy(4-hydroxyphenyl)acetate; (S)-2-hydroxy-2-(4-hydroxyphenyl)acetate; (S)-2-Hydroxy-2-(4-hydroxyphenyl)acetate; L-4-hydroxymandelate; L-p-hydroxymandelate

KEGG C03198; MetaCyc CPD-106; ChEBI 17210

Formed in:
- O2 + Tetrahydrobiopterin + (S)-Mandelate => H2O + Dihydrobiopterin + (S)-4-Hydroxymandelate (rxn02690, EC 1.14.16.6)
- O2- + p-hydroxyphenylpyruvate => CO2 + (S)-4-Hydroxymandelate (rxn04481)
- p-hydroxyphenylpyruvate => CO2 + (S)-4-Hydroxymandelate (rxn07124)
- O2 + p-hydroxyphenylpyruvate => CO2 + (S)-4-Hydroxymandelate (rxn11674, EC 1.13.11.46)
- O2 + (S)-Mandelate + TETRA-H-BIOPTERIN => H2O + (S)-4-Hydroxymandelate + BIOPTERIN (rxn20167, EC 1.14.16.6)
- O2 + (S)-Mandelate + Tetrahydropteridine <=> (S)-4-Hydroxymandelate + a 4a-hydroxytetrahydropteridine (rxn57648)
Consumed in:
- O2 + H+ + (S)-4-Hydroxymandelate => CO2 + H2O2 + p-Hydroxybenzaldehyde (rxn01934, EC 1.1.3.19)
- (S)-4-Hydroxymandelate <=> (R)-4-Hydroxymandelate (rxn02904, EC 5.1.2.2)
- FMN + (S)-4-Hydroxymandelate <=> FMNH2 + 4-Hydroxybenzoylformate (rxn04482)
- (S)-4-Hydroxymandelate + A <=> 4-Hydroxybenzoylformate + AH2 (rxn06609, EC 1.1.99.31)
- (S)-4-Hydroxymandelate + Acceptor <=> 4-Hydroxybenzoylformate + Donor-H2 (rxn18922)
- O2 + (S)-4-Hydroxymandelate => H2O2 + 4-Hydroxybenzoylformate (rxn39737, EC 1.1.3.46)
- (S)-4-Hydroxymandelate + ETR-Quinones <=> 4-Hydroxybenzoylformate + ETR-Quinols (rxn44763)